Metabolic pathway for DHA (PKS) and saturated fatty acid (FAS) biosynthesis with focus on carbon precursor and NADPH formation
Combined Metabolome and Lipidome Analyses for In-Depth Characterization of Lipid Accumulation in the DHA Producing Aurantiochytrium sp. T66. Zdenka Bartosova, et al. Metabolites. 2021 Mar;11(3):135. PMC7996494, F1

Overview of the metabolic pathway for DHA (PKS) and saturated fatty acid (FAS) biosynthesis with focus on carbon precursor and NADPH formation. Abbreviations not explained in the text: AcCoA: acetyl-CoA, MalCoA: malonyl-CoA, ACCase: AcCoA carboxylase, DHAP: dihydroxyacetone phosphate, G3P: glyceraldehyde 3-phosphate, PPP: pentose phosphate pathway, TCA: tricarboxylic acid cycle, PL: phospholipid.
